Relations of Homo sapiens NFAT5 in PhosphoSitePlus, through Pathway Commons

NFAT5 has its phosphorylation controlled by ABL1 [PMID 20080774, 20351292, 20585028, 30190682]; ATM [PMID 15173573, 30190682]; CDK5 [PMID 21209322, 23186163, 23749302, 25159151, 25814448]; CSNK1A1 [PMID 18411282]; CSNK1A1L [PMID 18411282].